Curated chemical-gene interactions, Comparative Toxicogenomics Database
Organism: Rattus norvegicus

The compound results in decreased expression of protein:
- Cldn5, Ocln, Tjp1, Tjp2 (PMID 20970449)

The compound results in increased expression of protein:
- Trpc1, Trpc4 (PMID 22674931)
- Hmox1 (PMID 34778934)

The compound results in increased expression of mRNA:
- Trpc1, Trpc4 (PMID 22674931)

The compound results in decreased activity of protein:
- Ache (PMID 21251949)

The compound results in decreased phosphorylation of protein:
- Stat3 (PMID 34778934)

Interactions in context:
- [the compound co-treated with Lead] results in decreased expression of CLDN5 protein (PMID 20970449)
- [the compound co-treated with Lead] results in decreased expression of OCLN protein (PMID 20970449)
- [the compound co-treated with Lead] results in decreased expression of TJP1 protein (PMID 20970449)
- [the compound co-treated with Lead] results in decreased expression of TJP2 protein (PMID 20970449)

Effects on cell and tissue processes:
- Acetylcysteine inhibits the reaction [the compound results in decreased cellular metabolic process], in Lung (PMID 34778934)
- the compound results in decreased cellular metabolic process, in Lung (PMID 34778934)
- the compound affects glutathione metabolic process, in Lung, Intracellular Space (PMID 34778934)
- [the compound affects glutathione metabolic process] which results in decreased abundance of Glutathione, in Lung, Intracellular Space (PMID 34778934)
- [the compound affects glutathione metabolic process] which results in increased abundance of Glutathione Disulfide, in Lung, Intracellular Space (PMID 34778934)
- the compound inhibits the reaction [Acetylcholine results in increased vasodilation], in Lung (PMID 34778934)

Compound: malaoxon (MeSH C100082)
